MNXR162538: 3 hydroxyacyl Coa dehydratase 3R 3 hydroxyhexadecanoyl CoA

Reaction: 3 Hydroxyhexadecanoyl CoA = (2E)-hexadecenoyl-CoA + H2O
Not balanced or not checked.
Compounds:
- 3 Hydroxyhexadecanoyl CoA (MNXM1092444; biggM:R_3hhdcoa)
- (2E)-hexadecenoyl-CoA (MNXM1104633; chebi:61526), C37H60N7O17P3S, charge -4, SMILES CCCCCCCCCCCCC/C=C/C(=O)SCCNC(=O)CCNC(=O)[C@H](O)C(C)(C)COP(=O)([O-])OP(=O)([O-])OC[C@H]1O[C@@H](N2C=NC3=C2N=CN=C3N)[C@H](O)[C@@H]1OP(=O)([O-])[O-]
- H2O (WATER; mnx:WATER), H2O, charge 0, SMILES [H]O[H]

The same reaction in each source database:
- BiGG RECOAH7 (3 hydroxyacyl Coa dehydratase 3R 3 hydroxyhexadecanoyl CoA): H2O H2O + Trans-Hexadec-2-enoyl-CoA = 3 Hydroxyhexadecanoyl CoA
